Relations of Homo sapiens SGMS1 in NCI Pathway Interaction Database, through Pathway Commons
These relations were computed from reaction records, so a cited paper may support only one of the underlying steps.

SGMS1 catalyses a step that follows the step catalysed by EGF [PMID 1313189, 7523573, 10200443, 10395296, 11031259, 11777929 and 6 more]; SMPD2 [PMID 1313189, 7523573, 10200443, 11031259, 11777929, 15271800 and 2 more]; SMPD3 [PMID 10395296, 12154098, 12566438, 12866359, 15051724, 15271800 and 1 more].
SGMS1 catalyses a step that precedes the step catalysed by EGF [PMID 1313189, 7523573, 10200443, 10395296, 11031259, 11777929 and 6 more]; SMPD2 [PMID 1313189, 7523573, 10200443, 11031259, 11777929, 15271800 and 2 more]; SMPD3 [PMID 10395296, 12154098, 12566438, 12866359, 15051724, 15271800 and 1 more].